MIR101-1 (Homo sapiens): relations recorded in Comparative Toxicogenomics Database
Pathway Commons computed the links between genes from records about chemicals. Many just mean that two genes share a chemical or a treatment in the cited papers.

MIR101-1 controls expression of COL1A1 [PMID 28726637]; COL3A1 [PMID 28726637]; FZD6 [PMID 28726637]; NFATC2 [PMID 28726637]; TGFBR1 [PMID 28726637].
MIR101-1 has its expression controlled by NOG [PMID 27188386].
MIR101-1 is affected by 2,3,7,8-tetrachlorodibenzodioxine [PMID 30096437]; dorsomorphin [PMID 27188386]; phenylmercury acetate [PMID 27188386]; sodium arsenite [PMID 34032870]; valproic acid [PMID 24383497, 27188386].